A human gene variant entry

## Variations
mutations; OmimVar: 600046

## Networks
Efferocytosis (nt06535)

## Diseases
Tangier disease (H00159)
Hypoalphalipoproteinemia (H00930)

The variant described above: ABCA1 mutation
KEGG variant 19v1, Homo sapiens
Type: Loss of function
Gene: ABCA1  ATP binding cassette subfamily A member 1

## References
Brooks-Wilson A et al. Mutations in ABC1 in Tangier disease and familial high-density lipoprotein deficiency. Nat Genet 22:336-45 (1999) doi:10.1038/11905
